diterpene phytoalexins precursors biosynthesis

Organisms with evidence: Oryza sativa, Oryza sativa Japonica Group, Physcomitrium patens, Zea mays, Arabidopsis thaliana
Source: MetaCyc

Steps:
1. geranylgeranyl diphosphate => 9α-copalyl diphosphate (EC 5.5.1.14; RXN-8528)
   enzyme: syn-copalyl diphosphate synthase [Oryza sativa], encoded by CPS4 (Os04g0178300)
2. 9α-copalyl diphosphate => 9β-stemod-13(17)-ene + diphosphate (EC 4.2.3.34; RXN-9291)
   enzyme: stemod-13(17)-ene synthase [Oryza sativa], encoded by KS11 (OsI_034856)
3. 9β-stemod-13(17)-ene + a reduced [NADPH-hemoprotein reductase] + oxygen => 9β-stemod-13(17)-en-19-ol + an oxidized [NADPH-hemoprotein reductase] + H2O (RXN-15438)
   enzyme: syn-stemod-13(17)-ene monooxygnease [Oryza sativa], encoded by CYP99A3 (Os04g0178400)
4. 9β-stemod-13(17)-en-19-ol + a reduced [NADPH-hemoprotein reductase] + oxygen => 9β-stemod-13(17)-en-19-al + an oxidized [NADPH-hemoprotein reductase] + 2 H2O (RXN-15439)
   enzyme: syn-stemod-13(17)-19-ol monooxygenase [Oryza sativa], encoded by CYP99A3 (Os04g0178400)
5. 9β-stemod-13(17)-en-19-al + a reduced [NADPH-hemoprotein reductase] + oxygen => 9β-stemod-13(17)-en-19-oate + an oxidized [NADPH-hemoprotein reductase] + H2O (RXN-15440)
   enzyme: syn-stemod-13(17)-en-19-al monooxygenase [Oryza sativa], encoded by CYP99A3 (Os04g0178400)
6. 9β-stemod-13(17)-ene + 3 reduced [NADPH-hemoprotein reductase] + 3 oxygen => 9β-stemod-13(17)-en-19-oate + 3 oxidized [NADPH-hemoprotein reductase] + 4 H2O (EC 1.14.14.111; RXN-15437)
   enzyme: 9β-stemod-13(17)-ene monooxygenase [Oryza sativa], encoded by CYP99A3 (Os04g0178400); activated by (-)-jasmonate
   follows step 2
7. 9α-copalyl diphosphate => stemar-13-ene + diphosphate (EC 4.2.3.33; RXN-4882)
   enzyme: stemar-13-ene synthase [Oryza sativa], encoded by DTC2 (Os11g0474800); located in plastid
   follows step 1
8. 9α-copalyl diphosphate => (-)-9β-pimara-7,15-diene + diphosphate (EC 4.2.3.35; RXN-4883)
   enzyme: 9β-pimara-7,15-diene synthase [Oryza sativa], encoded by DTS2 (OsI_014459); located in plastid
   follows step 1
9. geranylgeranyl diphosphate => (-)-ent-copalyl diphosphate (EC 5.5.1.13; 5.5.1.13-RXN)
   enzyme: ent-copalyl diphosphate synthase [Oryza sativa], encoded by CPS1 (Os02g0278700), Cyc2 (Os02g0571100)
   enzyme: ent-kaurene synthase [Physcomitrella patens], encoded by CPS/KS (Pp1s130_5V6.1)
   enzyme: ent-copalyl diphosphate synthase [Zea mays], encoded by AN2 (ZEAMMB73_Zm00001d029648)
   enzyme: ent-copalyl diphosphate synthase [Arabidopsis thaliana], encoded by CPS (At4g02780); located in chloroplast
10. (-)-ent-copalyl diphosphate => ent-sandaracopimaradiene + diphosphate (EC 4.2.3.29; RXN-4884)
   enzyme: ent-sandaracopimaradiene synthase, gene not recorded
   enzyme: ent-sandaracopimaradiene synthase [Oryza sativa], encoded by KS10
11. (-)-ent-copalyl diphosphate => ent-cassa-12,15-diene + diphosphate (EC 4.2.3.28; RXN-4881)
   enzyme: ent-cassa-12,15-diene synthase [Oryza sativa], encoded by DTC1 (Os02g0570400); located in plastid
   follows step 9
12. (-)-ent-copalyl diphosphate => ent-pimara-8(14),15-diene + diphosphate (EC 4.2.3.30; RXN-7788)
   enzyme: ent-pimara-8(14),15-diene synthase [Oryza sativa], encoded by OsKS5 (Os02g0571300), KS10
   enzyme: ent-pimara-8(14),15-diene synthase, gene not recorded (protein ent-sandaracopimaradiene synthase)
   follows step 9

Genes (13): CPS4, KS11, CYP99A3, DTC2, DTS2, CPS1, CPS/KS, AN2, Cyc2, CPS, KS10, DTC1, OsKS5

Identifier: PWY-2981
Pathway class: Diterpenoid Biosynthesis; Terpenoid Phytoalexin Biosynthesis
Expected taxonomic range: Poaceae
Expected taxonomic range: Poaceae
